iECDH1ME8569_1439: Lysine metabolism
Organism: Escherichia coli DH1
3 reactions and 3 genes.
The model file names no subsystems; reactions are grouped by the subsystem or pathway that their identifiers have in BiGG, VMH, KEGG or MetaCyc, so a group may be only a fragment of its pathway.

1. Piperideine dehydrogenase (PPRDNDH), EC 1.5.1
   2 H2O + NAD+ + Piperideine => 5-Aminopentanoate + H+ + NADH  (cytosol)
   Genes: EcDH1_0580
   MetaNetX MNXR103138

2. Glutarate-semialdehyde:NAD+ oxidoreductase (OXPTNDH), EC 1.2.1.20
   H2O + NAD+ + 5-Oxopentanoate <=> Glutarate + 2 H+ + NADH  (cytosol)
   Genes: EcDH1_1022
   Rhea 12065, 12064; KEGG R02401; MetaNetX MNXR102248

3. Glutaryl-CoA synthetase (GLCOAS), EC 6.2.1.6
   ATP + CoA + Glutarate => ADP + Glutaryl-CoA mitochondria + Phosphate  (cytosol)
   Genes: EcDH1_2907
   Rhea 14172, 14169; KEGG R02402; MetaNetX MNXR100212